# AT3G48460, GDSL esterase/lipase (Arabidopsis thaliana)

Lipid-related gene in the LIPID MAPS Proteome Database (LMP010303). Gene ID 824005. UniProt Q9STM6.

Alternate names: GDSL esterase/lipase
EC Number: 3.1.1.-
Similarity: Belongs to the 'GDSL' lipolytic enzyme family. {ECO:0000305}.
Subcellular Location: Secreted {ECO:0000305}.
BioCyc pathways: sinapate ester biosynthesis
GO function: hydrolase activity, acting on ester bonds (IEA)
GO process: lipid catabolic process (IEA)
GO component: extracellular region (IEA)
Domains: Lipase, GDSL